S-adenosylmethioninamine biosynthesis in Pyrobaculum arsenaticum (strain DSM 13514 / JCM 11321 / PZ6)

Class: Amine and polyamine biosynthesis

Sub-pathway: S-adenosylmethioninamine from S-adenosyl-L-methionine
Step 1 of 1: S-adenosylmethionine decarboxylase proenzyme, gene speH (Pars_0617), UniProt A4WIJ1, EC 4.1.1.50
  S-adenosyl-L-methionine + H(+) = S-adenosyl 3-(methylsulfanyl)propylamine + CO2 [RHEA:15981]
  Cofactors: pyruvate
  Function: Catalyzes the decarboxylation of S-adenosylmethionine to S-adenosylmethioninamine (dcAdoMet), the propylamine donor required for the synthesis of the polyamines spermine and spermidine from the diamine putrescine.
  Evidence for the pathway: by sequence model
